Caption: Proposed synthetic mechanism for CPG2. Based on previous genetic (6, 12) and biochemical (13) studies, we propose the following pathway for CPG2 synthesis. CpgB functions as a ceramide kinase that uses ATP and ceramide to produce ceramide 1-phosphate (C1P). CgpC, through a yet unidentified mechanism, converts C1P to CPG. CpgD uses CTP and phosphoglycerate to produce CDP-glycerate, which is then a substrate for CpgA to convert CPG to CPG2. Steps supported by biochemical evidence are highlighted in magenta, and those with genetic evidence are highlighted in green
Paper: CpgD is a phosphoglycerate cytidylyltransferase required for ceramide diphosphoglycerate synthesis. Tanisha Dhakephalkar, et al. J Biol Chem. 2025 Jul;301(7). PMC12275187, F5
Pathway figure: Proposed synthetic mechanism for CPG2
